EC 2.4.1.332: 1,2-alpha-glucosylglycerol phosphorylase (BRENDA)
Reaction: 2-O-alpha-D-glucopyranosyl-glycerol + phosphate = beta-D-glucose 1-phosphate + glycerol
Class: Transferases > Glycosyltransferases > Hexosyltransferases
Synonyms: 2-O-alpha-D-glucopyranosylglycerol phosphorylase, Bsel_2816

Touhara, K.K.; Nihira, T.; Kitaoka, M.; Nakai1, H.; Fushinobu, S. Structural basis for reversible phosphorolysis and hydrolysis reactions of 2-O-alpha-glucosylglycerol phosphorylase (2014), J. Biol. Chem., 289, 18067-18075.
Organisms: Salisediminibacterium selenitireducens, Salisediminibacterium selenitireducens DSM 15326
Protein: Bsel_2816 (D6XZ22) [Salisediminibacterium selenitireducens, Salisediminibacterium selenitireducens DSM 15326]
Natural substrates and products: 2-O-alpha-D-glucopyranosyl-sn-glycerol + phosphate <=> beta-D-glucose 1-phosphate + sn-glycerol [Salisediminibacterium selenitireducens, Salisediminibacterium selenitireducens DSM 15326]; beta-D-glucose 1-phosphate + sn-glycerol <=> 2-O-alpha-D-glucopyranosyl-sn-glycerol + phosphate [Salisediminibacterium selenitireducens, Salisediminibacterium selenitireducens DSM 15326]
Substrates and products: 2-O-alpha-D-glucopyranosyl-sn-glycerol + phosphate <=> beta-D-glucose 1-phosphate + sn-glycerol (mechanism: an oxygen atom of phosphate attacks the anomeric C1 atom, and Glu475 works as a general acid) [Salisediminibacterium selenitireducens, Salisediminibacterium selenitireducens DSM 15326]; beta-D-glucose 1-phosphate + sn-glycerol -> 2-O-alpha-D-glucopyranosyl-sn-glycerol + phosphate [Salisediminibacterium selenitireducens, Salisediminibacterium selenitireducens DSM 15326]; in the absence of sn-glycerol the enzyme catalyzes the hydrolysis of beta-D-glucose 1-phosphate to alpha-D-glucose and phosphate. This reaction can be explained as a glycosyl transfer reaction to a water molecule [Salisediminibacterium selenitireducens, Salisediminibacterium selenitireducens DSM 15326]
Variants: E475Q (inactive mutant) [Salisediminibacterium selenitireducens]; K587A (inactive mutant) [Salisediminibacterium selenitireducens]; W381F (inactive mutant) [Salisediminibacterium selenitireducens]; Y327F (inactive mutant) [Salisediminibacterium selenitireducens]
Crystal structure: obtained at 20ΒΊC using the hanging drop vapor diffusion method by mixing 1 microL of protein solution containing 4.3Β5.7 mg/mL protein with an equal volume of reservoir solution containing 28% polyethylene glycol 400, 0.1 M HEPES-NaOH (pH 7.5), and 0.2 M CaCl2 [Salisediminibacterium selenitireducens]
Cloning: expressed in Escherichia coli [Salisediminibacterium selenitireducens]
Names used: 2-O-alpha-D-glucopyranosylglycerol phosphorylase [Salisediminibacterium selenitireducens]; Bsel_2816 (locus name) [Salisediminibacterium selenitireducens]

Nihira, T.; Saito, Y.; Ohtsubo, K.-i.; , Nakai1, H.; Kitaoka, M. 2-O-alpha-D-Glucosylglycerol phosphorylase from Bacillus selenitireducens MLS10 possessing hydrolytic activity on beta-D-glucose 1-phosphate (2014), PLoS One, 9, e86548.
Organisms: Salisediminibacterium selenitireducens, Salisediminibacterium selenitireducens DSM 15326
Protein: Bsel_2816 (D6XZ22) [Salisediminibacterium selenitireducens, Salisediminibacterium selenitireducens DSM 15326]
Natural substrates and products: 2-O-alpha-D-glucopyranosyl-sn-glycerol + phosphate <=> beta-D-glucose 1-phosphate + sn-glycerol [Salisediminibacterium selenitireducens, Salisediminibacterium selenitireducens DSM 15326]; beta-D-glucose 1-phosphate + sn-glycerol <=> 2-O-alpha-D-glucopyranosyl-sn-glycerol + phosphate [Salisediminibacterium selenitireducens, Salisediminibacterium selenitireducens DSM 15326]
Substrates and products: beta-D-glucose 1-phosphate + sn-glycerol -> 2-O-alpha-D-glucopyranosyl-sn-glycerol + phosphate [Salisediminibacterium selenitireducens, Salisediminibacterium selenitireducens DSM 15326]; 1-butanol, 2-butanol, cyclohexanol, benzyl alcohol, hydroquinone, phenol, ethylene glycol, glycerol, erythritol, xylitol D-arabinitol, L-arabinitol, and D-glucitol are no substitutes for sn-glycerol. With beta-D-glucose 1-phosphate as donor the following compounds are no acceptors: D-glucose, D-mannose, D-allose, D-galactose, D-altrose, D-talose, and D-fructose, D-xylose, D-lyxose, D-ribose, D-arabinose, and L-arabinose, D-glucosamine, D-galactosamine, N-acetyl-D-glucosamine, N-acetyl-D-mannosamine, N-acetyl-D-galactosamine, D-glucuronic acid, D-galacturonic acid, 1,5-anhydro-D-glucitol, 2-deoxy-D-glucose, L-rhamnose, alpha-D-glucose 1-phosphate, D-glucose 6-phosphate, 3-Omethyl-D-glucose, methyl-alpha-D-glucoside, and methyl-beta-D-glucoside, trehalose, kojibiose, nigerose, maltose, isomaltose, sucrose, sophorose, laminaribiose, cellobiose, gentiobiose, lactose, lactulose, melibiose, xylobiose, beta-1,4-mannobiose, N,N'-diacetylchitobiose [Salisediminibacterium selenitireducens, Salisediminibacterium selenitireducens DSM 15326]
KM: for beta-D-glucose 1-phosphate (the Km for beta-D-glucose 1-phosphate in the hydrolytic reaction is 0.041 and 0.16 mM at pH 6.0 and pH 7.5 respectively) [Salisediminibacterium selenitireducens]; 0.45 mM for beta-D-glucose 1-phosphate (pH 7.5, 30°C) [Salisediminibacterium selenitireducens]; 0.57 mM for phosphate (pH 8.0, 30°C) [Salisediminibacterium selenitireducens]; 1.1 mM for 2-O-alpha-D-glucopyranosyl-sn-glycerol (pH 8.0, 30°C) [Salisediminibacterium selenitireducens]; 5.7 mM for sn-glycerol (pH 7.5, 30°C) [Salisediminibacterium selenitireducens]
kcat: for beta-D-glucose 1-phosphate (kcat for beta-D-glucose 1-phosphate in the hydrolytic reaction is 2.8 and 1.7 s(-1) at pH 6.0 and pH 7.5 respectively) [Salisediminibacterium selenitireducens]; 95 s-1 for 2-O-alpha-D-glucopyranosyl-sn-glycerol (pH 8.0, 30°C) [Salisediminibacterium selenitireducens]; 163 s-1 for sn-glycerol (pH 7.5, 30°C) [Salisediminibacterium selenitireducens]; 180 s-1 for beta-D-glucose 1-phosphate (pH 7.5, 30°C) [Salisediminibacterium selenitireducens]
Variants: E475A (inactive mutant) [Salisediminibacterium selenitireducens]; E475Q (inactive mutant) [Salisediminibacterium selenitireducens]
Subunits: dimer (2 * 87000, SDS-PAGE) [Salisediminibacterium selenitireducens]
Molecular weight: 86260 Da (calculated from amino acid sequence) [Salisediminibacterium selenitireducens]; 87000 Da (2 * 87000, SDS-PAGE) [Salisediminibacterium selenitireducens]; 174000 Da (gel filtration) [Salisediminibacterium selenitireducens]
pH optimum: hydrolysis of beta-D-glucose 1-phosphate has an optimum of pH 6.0 [Salisediminibacterium selenitireducens]; 7.5 (synthesis of 2-O-alpha-D-glucopyranosyl-sn-glycerol) [Salisediminibacterium selenitireducens]; 8 (phosphorolytic activity) [Salisediminibacterium selenitireducens]
pH stability: 5.5-10.5 (4°C, 24 h stable) [Salisediminibacterium selenitireducens]
Cloning: expressed in Escherichia coli [Salisediminibacterium selenitireducens]
Names used: 2-O-alpha-D-glucopyranosylglycerol phosphorylase [Salisediminibacterium selenitireducens]; Bsel_2816 (locus name) [Salisediminibacterium selenitireducens]